Caption: Proposed mechanism of Claisen-type condensation for the synthesis of α-mycolic acid by Pks13 in M. tuberculosis. FadD32 converts the α-meroacyl-S-ACP derived from the FAS-II system to α-meroacyl-AMP. The hexacosanoyl-S-CoA derived from FAS-I is carboxylated by acyl-CoA carboxylases (AccD4 and AccD5) to yield 2-carboxyl-C26-S-CoA. These two products are the substrates for the condensation reaction catalyzed by Pks13. Reaction 1 is the loading step in which the two substrates are covalently attached to Pks13. Reaction 2 is the transfer of a meroacyl group from the N-terminal PPB domain to the condensing enzyme (KS). Reactions 3 and 4 together are the condensation step and reduction of the 3-oxo group to the secondary alcohol by an unidentified reductase to yield the mature α-mycolate. Domains of Psk13 are the two nonequivalent PPB domains (signature motif of ACP), KS domain, AT domain, and TE domain.
Paper: Pathway to Synthesis and Processing of Mycolic Acids in Mycobacterium tuberculosis. Kuni Takayama, et al. Clin Microbiol Rev. 2005 Jan;18(1):81-101. PMC544180, F7
Pathway figure: Proposed mechanism of Claisen-type condensation for the synthesis of Alpha-mycolic acid by Pks13 in M
